Pathway: 1,6-anhydro-N-acetylmuramate degradation
Organism: Deinococcus geothermalis (strain DSM 11300 / CIP 105573 / AG-3a)

Class: Amino-sugar metabolism

Member: Anhydro-N-acetylmuramic acid kinase, gene anmK (Dgeo_2508), UniProt Q1J3J2, EC 2.7.1.170
  1,6-anhydro-N-acetyl-beta-muramate + ATP + H2O = N-acetyl-D-muramate 6-phosphate + ADP + H(+) [RHEA:24952]
  Evidence for the pathway: by sequence model
